Automatic matches of the figure's words to Homo sapiens gene names (unchecked): SOX2, NANOG, GC, GNE

Caption: Oxygen regulation of ESC metabolism and epigenetic landscape. Relative to atmospheric oxygen (20%), physiological oxygen (1–5%) reduces the content of mitochondrial DNA (mtDNA) and mitochondrial electron transport chain (ETC) gene expression in pluripotent stem cells []. These mitochondria consume less oxygen and respire less than those at atmospheric oxygen generating less ATP through glucose-derived oxidative phosphorylation (OXPHOS). Mitochondrial OXPHOS from glutamine- and fatty acid-derived carbon is still an active pathway in pluripotent stem cells; atmospheric oxygen increases the consumption of glutamine and its oxidation in the mitochondria [, ]. Pluripotent stem cells rely heavily on glycolysis, followed by the conversion of pyruvate to lactate, which recycles the NAD+ required for the rapid continuation of glycolysis. Per carbon, glycolysis is less efficient than OXPHOS at generating ATP; however, should there be a sufficient flux of glucose, then enough ATP can readily be formed. At physiological oxygen, glycolytic flux is increased relative to atmospheric oxygen resulting in significantly more lactate production [, , ]. Several mechanisms direct glucose-derived carbon towards either lactate or alanine and away from mitochondrial OXPHOS. Under physiological oxygen conditions, the hypoxic inducible factors (HIFs) are stabilised; targets of transcription factor HIF2α include glucose transporter 1 (GLUT1) [] which increases glucose transport into the cell and pyruvate dehydrogenase kinase (PDK) which inhibits the conversion of pyruvate to acetyl-CoA by pyruvate dehydrogenase (PDH) in the mitochondrion. Uncoupling protein 2 (UCP2), an inner mitochondrial membrane protein, blocks the import of pyruvate into the mitochondria in human PSC []. Glutamine and fatty acids stimulate UCP2, decreasing pyruvate oxidation, which in turn facilitates glutamine and fatty acid oxidation and the maintenance of a rapid glycolytic flux [, ]. The flux of metabolic reactions in PSCs is increased at physiological oxygen [] as is amino acid turnover [, ]. Increased serine and glycine consumption at physiological oxygen may feed into the folate and methionine cycles, collectively known as one carbon metabolism. One carbon metabolism, glycolysis, and the tricarboxlyic acid (TCA) cycle generate intermediate metabolites that act as cofactors for epigenetic modifying enzymes. Threonine and methionine metabolism in mouse [] and human [] PSCs, respectively, generate S-adenosylmethionine (SAM) which is a methyl donor for histone methyl transferases (HMT). Glucose-derived acetyl coenzyme A (acetyl-CoA), synthesised in the TCA cycle or from threonine metabolism [], acts as a cofactor for histone acetyltransferases (HAT), modulating hESC histone acetylation and plausibly maintains pluripotency []. Glutamine metabolism increases the αKG:succinate ratio, leading to DNA demethylation by ten-eleven translocation (TET) activity, which then stimulates the mouse naïve pluripotency network []. In primed human ESC, an increased αKG:succinate ratio induces differentiation []. In human ESC, physiological oxygen causes a euchromatic state within NANOG, OCT4, and SOX2 hypoxic response elements (HREs) allowing the binding of HIF2α and the upregulation of the pluripotency network []. HIFα is stabilised at physiological [, ] and atmospheric oxygen [] due to the action of mitochondrial ROS [, , ]. Stabilised HIFα protein upregulates glycolytic flux through glycolytic gene expression [], increases cellular glucose import, and upregulates pluripotency []. The proximity of the mitochondria to the nucleus facilitates a ROS-nucleus signalling axis in the form of H2O2, plausibly through the HIF family of transcription factors. Concurrently, antioxidant production is increased at physiological oxygen []. Glutathione (GSH) from glutaminolysis, and NADPH from either glutaminolysis or the pentose phosphate pathway, protect the cell from increased levels of ROS. Thick arrows and bold text indicate increased flux/transcription. Metabolic regulators of chromatin-modifying enzymes are highlighted in red. Circles attached to chromatin in the nucleus represent epigenetic modifications: acetylated (green); 5mC (red); 5hmC (blue).
Paper: Pluripotent Stem Cell Metabolism and Mitochondria: Beyond ATP. Jarmon G. Lees, et al. Stem Cells Int. 2017;2017:2874283. PMC5540363, Figure 1
Pathway figure: Oxygen regulation of ESC metabolism and epigenetic landscape
